CAZyme families acting on human milk polysaccharide
===================================================

Family to substrate map curated by dbCAN from CAZy.

GH112: lacto-N-biose phosphorylase or galacto-N-biose phosphorylase (EC 2.4.1.211); acts on human milk oligosaccharides, host glycans
GH112: D-galactosyl-beta-1,4-L-rhamnose phosphorylase (EC 2.4.1.247); acts on human milk oligosaccharides, host glycans
GH136: Lacto-N-biosidase (Lewis antigen a/b specificity) (EC 3.2.1.-); acts on human milk oligosaccharides
GH136: lacto-N-biosidase (EC 3.2.1.140); acts on human milk oligosaccharides
GH151: alpha-L-fucosidase (EC 3.2.1.51); acts on fucosylated human milk oligosaccharides
GH20: lacto-N-biosidase (EC 3.2.1.140); acts on lacto-N-tetraose (human milk oligosaccharides)
GH1: lactase (EC 3.2.1.108); acts on lactose in milk, phlorizin (polyphenols) in fruit